(Gal)3 (GlcNAc)5 (LFuc)1 (Man)3 (Neu5Ac)2 (Asn)1
KEGG glycan G10977

## Properties
  Mass: 2717.5 (Asn)
  Composition: (Gal)3 (GlcNAc)5 (LFuc)1 (Man)3 (Neu5Ac)2 (Asn)1

## Cross-references
  CCSD
  GlyTouCan: G10228OD
  JCGGDB: JCGG-STR029344
